Pathway figure: Proposed Role of RGA and GAI in GA Homeostasis.In the ground (GA-deficient) state, RGA and GAI would repress GA signaling
Paper: Repressing a Repressor. Aron L. Silverstone, et al. Plant Cell. 2001 Jul;13(7):1555-1566. PMC139546, F8

Caption: Proposed Role of RGA and GAI in GA Homeostasis.In the ground (GA-deficient) state, RGA and GAI would repress GA signaling. After the synthesis of bioactive GAs, RGA and GAI would be inactivated (presumably by proteolysis), leading to the induction of GA response. The GA signaling pathway then would reduce bioactive GAs through the inhibition of GA biosynthesis and the induction of GA catabolism. An environmental or endogenous signal would keep the level of bioactive GAs above the homeostatic mean and allow for GA-stimulated growth and development. After the input signal stopped, the system would return to its basal level. Arrows and T-bars indicate positive and inhibitory effects, respectively.
